Pathway figure: Cholesterol biosynthetic/protein prenylation pathway
Paper: Metabolic Stress Induces Caspase-3 Mediated Degradation and Inactivation of Farnesyl and Geranylgeranyl Transferase Activities in Pancreatic β-Cells. Rajakrishnan Veluthakal, et al. Cell Physiol Biochem. 2016;39(6):2110-2120. PMC6685439, F1
Text mining of the figure suggests these Homo sapiens genes: KLHL27, CDC42, RHO
Text mining of the figure suggests these Mus musculus genes: Ipp, Cdc42, Rho, ras

Caption: Schematic representation of cholesterol biosynthetic/protein prenylation pathway. HMG-CoA reductase catalyzes the conversion of HMG-CoA to mevalonate, which is the precursor for the biosynthesis of Fpp and GGpp. In the presence of Fpp, FTase mediates farnesylation of nuclear lamins (A and B), Ras and γ-subunits of trimeric G-proteins. GGTase-I geranylgeranylates Cdc42, Rac1 and Rap1. GGTase-II facilitates prenylation Rab subfamily of G-proteins. Both GGTase-I and GGTase-II utilize GGpp to geranylgeranylate the candidate G-proteins. Numerous studies from our laboratory have characterized these enzymes in the islet β-cell in relation to their roles in various cellular events including vesicular transport, cytoskeletal remodeling, proliferation and insulin secretion [, , , , , ].
